Pathway: L-methionine biosynthesis via de novo pathway
Organism: Shigella boydii serotype 18 (strain CDC 3083-94 / BS512)

Class: Amino-acid biosynthesis

Sub-pathway: L-methionine from L-homocysteine (MetE route)
Step 1 of 1: 5-methyltetrahydropteroyltriglutamate--homocysteine methyltransferase, gene metE (SbBS512_E4295), UniProt B2TVH5, EC 2.1.1.14
  5-methyltetrahydropteroyltri-L-glutamate + L-homocysteine = tetrahydropteroyltri-L-glutamate + L-methionine [RHEA:21196]
  Cofactors: Zn(2+)
  Function: Catalyzes the transfer of a methyl group from 5-methyltetrahydrofolate to homocysteine resulting in methionine formation.
  Evidence for the pathway: by sequence model

Sub-pathway: O-succinyl-L-homoserine from L-homoserine
Step 1 of 1: Homoserine O-succinyltransferase, gene metAS (SbBS512_E4507), UniProt B2TWJ5, EC 2.3.1.46
  L-homoserine + succinyl-CoA = O-succinyl-L-homoserine + CoA [RHEA:22008]
  Location: Cytoplasm
  Function: Transfers a succinyl group from succinyl-CoA to L-homoserine, forming succinyl-L-homoserine.
  Evidence for the pathway: by sequence model
